SynGO synapse annotation of Cttn
GO-CAM causal activity model. Organism: Rattus norvegicus.
Rationale: This paper describes how "knockdown of cortactin by short-interfering RNA (siRNA) results in a decrease of dendritic spines in hippocampal neurons, whereas overexpression of cortactin causes elongation of spines. In response to synaptic stimulation and NMDA receptor activation, cortactin redistributes rapidly from spines to dendritic shaft, correlating with remodeling of the actin cytoskeleton, implicating cortactin in the activity-dependent regulation of spine morphogenesis." Thus, cortactin seems implicated in spine morphology maintenance and activity-induced reorganization. Therefore, I chose the GO term "regulation of synapse organization" to combine these two functions.. Experimental description: from M&M: "Hippocampal neuron cultures were prepared from embryonic day 18-19 rat embryos as described previously (Brewer et al., 1993)." And, "For all constructs except W22A and W22A tandem, murine wild-type cortactin was used as template (gift of J. Thomas Parson, University of Virginia, Charlottesville, VA)." 12/6/2017 Although species of overexpressed protein is not stated ('murine') I allow annotation to rat based on the RNAi experiments in rat neurons.

Annotated activities:
1. activity of Cttn [PMID 14684878]
   part of: modification of postsynaptic actin cytoskeleton (occurs in glutamatergic synapse (part of hippocampal formation)) [PMID 14684878]

Gene products: Cttn